farnesyl-diphosphate kinase
EC 2.7.4.18
Class: Transferases > Transferring phosphorus-containing groups > Phosphotransferases with a phosphate group as acceptor
Systematic name: ATP:farnesyl-diphosphate phosphotransferase
Also called: farnesyl pyrophosphate kinase

Reaction:
  ATP + farnesyl diphosphate = ADP + farnesyl triphosphate

Reactions in KEGG:
  ATP + trans,trans-Farnesyl diphosphate <=> ADP + Farnesyl triphosphate (R02303)

Substrates:
  ATP; farnesyl diphosphate

Products:
  ADP; farnesyl triphosphate

Comment:
  ADP can also act as donor.

History:
  EC 2.7.4.18 created 1978

References:
  Shechter I. Phosphate transfer from trans-farnesyl triphosphate to AMP in Gibberella fujikuroi. Biochim Biophys Acta 362:233-44 (1974) PMID:4423368
